Ortholog: 2-heptyl-3-hydroxy-4(1H)-quinolone dioxygenase
KEGG ortholog K29172
Symbol: aqdC
EC: 1.13.11.-

Reactions catalysed
- 2-Heptyl-3-hydroxy-quinolone + Oxygen <=> N-Octanoylanthranilate + CO (R13727)

Pathways
- Phenazine biosynthesis (map00405)
- Metabolic pathways (map01100)
- Biosynthesis of secondary metabolites (map01110)

Modules
- PQS (Pseudomonas quinolone signal) degradation, HHQ => PQS => anthranilate (M01066)

Cross-references
- COG: COG0596

References
- Birmes FS et al. Mycobacterium abscessus subsp. abscessus Is Capable of Degrading Pseudomonas  aeruginosa Quinolone Signals. Front Microbiol 8:339 (2017) doi:10.3389/fmicb.2017.00339
- Muller C et al. Rhodococcus erythropolis BG43 Genes Mediating Pseudomonas aeruginosa Quinolone Signal Degradation and Virulence Factor Attenuation. Appl Environ Microbiol 81:7720-9 (2015) doi:10.1128/AEM.02145-15
